Protoheme biosynthesis in Helicobacter pylori (strain DSM 105292 / G27)

Class: Porphyrin-containing compound metabolism

Sub-pathway: protoheme from protoporphyrin-IX
Step 1 of 1: Ferrochelatase, gene hemH (HPG27_1021), UniProt B5Z875, EC 4.98.1.1
  heme b + 2 H(+) = protoporphyrin IX + Fe(2+) [RHEA:22584]
  Location: Cytoplasm
  Evidence for the pathway: by sequence model
